probable chemotaxis transducer (PA2654)

Organism: Pseudomonas aeruginosa PAO1
Location: Cytoplasmic Membrane
General function: signal transduction, chemotaxis, response to ethylene
Specific function: signal transducer activity